OSGIN1 (Homo sapiens): relations recorded in Comparative Toxicogenomics Database
This database curates links between chemicals and genes. Its gene-to-gene pairs are inferred by rule, often only because both genes are linked to the same chemical, so the cited papers may not show a direct effect.

OSGIN1 controls consumption of N-nitrosodiethylamine [PMID 28807874].
OSGIN1 controls expression of BAX [PMID 28807874]; MAP1LC3B [PMID 29248574]; MTOR [PMID 29248574]; SQSTM1 [PMID 29248574].
OSGIN1 has its expression controlled by MIR184 [PMID 29248574]; NFE2L2 [PMID 28807874]; PIK3CA [PMID 20453058]; UCA1 [PMID 29248574].
OSGIN1 is affected by 17beta-estradiol [PMID 31614463]; 2,3,7,8-tetrachlorodibenzodioxine [PMID 20106945, 21632981, 33387578]; 2-hydroxyethyl methacrylate [PMID 30497689]; 2-palmitoylglycerol [PMID 37199045]; Aflatoxin B2 alpha [PMID 30157460, 31904472]; Aflatoxin G1 [PMID 31904472]; Aflatoxin G2 [PMID 31904472]; Arsenic [PMID 29248574, 32525701]; BKM120 [PMID 36139627]; CGP 52608 [PMID 28238834]; Copper [PMID 20971185, 30911355]; Gold [PMID 25523186]; LY294002 [PMID 28807874]; Licochalcone B [PMID 33647349]; N(alpha)-methyl-L-tryptophan [PMID 31054353]; N-acetyl-L-cysteine [PMID 28807874]; Rosiglitazone [PMID 25596134]; S-(1,2-dichlorovinyl)-L-cysteine [PMID 33725128, 35811015, 36576512]; Silver [PMID 26014281, 27131904, 28959546]; Zinc deficiency [PMID 18593933]; aflatoxin B1 [PMID 31904472]; aristolochic acid A [PMID 33212167]; azathioprine [PMID 22623647]; beauvericin [PMID 31100301, 34015425]; benzo[a]pyrene [PMID 15735009, 20106945, 21569818, 21632981, 22316170, 25690898 and 3 more].
OSGIN1 is affected by benzo[e]pyrene [PMID 30157460]; beta-naphthoflavone [PMID 19737606, 32858204]; bilirubin IXalpha [PMID 20196124]; bisphenol A [PMID 20170705, 25181051, 29275510, 30903817, 31601247, 33221593 and 1 more]; bortezomib [PMID 20830808, 20977926]; cadmium atom [PMID 21120746]; cadmium dichloride [PMID 19010381, 20061341, 25596134]; calcitriol [PMID 21592394]; chelator [PMID 30911355]; chloroacetaldehyde [PMID 25596134]; chloropicrin [PMID 26352163]; cidofovir anhydrous [PMID 25596134]; cisplatin [PMID 19561079, 25596134, 27392435, 33545341]; clodronic acid [PMID 25596134]; cobalt dichloride [PMID 19320972, 19376846, 22941251, 24386269]; copper(II) sulfate [PMID 19549813]; cyclosporin A [PMID 19770486, 20106945, 25562108, 25596134, 27989131]; diethyl maleate [PMID 33545341]; dioxygen [PMID 25596134]; docosahexaenoic acid [PMID 28807874]; enniatin [PMID 31100301, 34015425, 36016515]; fulvestrant [PMID 31601247]; genistein [PMID 18847459]; hydrogen peroxide [PMID 12414654, 23410634]; ifosfamide [PMID 25596134].
OSGIN1 is affected by lead diacetate [PMID 27562236]; lipopolysaccharide [PMID 35811015]; menadione [PMID 12414654, 23410634]; methapyrilene [PMID 30157460]; methylmercury compound [PMID 22129749]; ochratoxin A [PMID 34015425]; paracetamol [PMID 21420995, 32479839, 33387578]; perfluorohexanesulfonic acid [PMID 25812627]; perfluorooctane-1-sulfonic acid [PMID 25812627]; perfluorooctanoic acid [PMID 17560707, 19162173, 25812627]; propanal [PMID 26079696]; quinolin-8-ol [PMID 21632981]; silicon dioxide [PMID 19073995, 22300531, 25351596]; sodium arsenite [PMID 25493608, 25879800]; sotorasib [PMID 36139627]; sulforaphane [PMID 31838189]; sunitinib [PMID 31533062]; temozolomide [PMID 31758290]; tert-butyl hydroperoxide [PMID 12414654, 23410634]; testosterone [PMID 21592394]; trametinib [PMID 36139627]; urethane [PMID 28818685]; valproic acid [PMID 25596134]; zearalenone [PMID 34015425]; zoledronic acid [PMID 25596134].
OSGIN1 is in a complex with RORA.